Reaction: H2O + N-Eicosanoyl-D-sphingosine <-> Arachidic acid + Sphingosine (SABIO-RK)

Homo sapiens: ceramidase (EC 3.5.1.23).
  - H2O + N-Eicosanoyl-D-sphingosine => Sphingosine + Arachidic acid; rate law Michaelis-Menten; recombinant; pH 9, 37 °C; Vmax/Km(N-Eicosanoyl-D-sphingosine) 5.333e-06 ± 6.667e-07 l g^-1 s^-1, Km(N-Eicosanoyl-D-sphingosine) 9.147e-05 ± 9.79e-06 M, concentration(Ca2+) 0.001 M, concentration(N-Eicosanoyl-D-sphingosine) 2.5e-05 to 0.0005 M, Vmax 4.823e-10 ± 6.017e-11 mol s^-1 g^-1